Class: enzyme

Ligands:
1. ARI-3099 (inhibitor, inhibition, selective; pIC50 7.4; human; PMID 23594271)
2. AZD2389 (inhibitor, inhibition; pIC50 9.4; human)
3. compound 9 [PMID: 20718420] (inhibitor, inhibition, selective; pIC50 7.7; human; PMID 20718420)

Target: fibroblast activation protein alpha
Family: S9: Prolyl oligopeptidase
Genes: human FAP; mouse Fap; rat Fap